SWM1 (SGD:S000002668)
GO-CAM causal activity model. Organism: Saccharomyces cerevisiae S288C.

Annotated activities:
- SWM1 acts in anaphase-promoting complex assembly [mutant phenotype: PMID 15060174]
- SWM1 acts in regulation of mitotic metaphase/anaphase transition [mutant phenotype: PMID 12609981]
- SWM1 acts in ascospore wall assembly [mutant phenotype: PMID 10022899]
Other statements:
- SWM1 (contributes to ubiquitin protein ligase activity) [mutant phenotype: PMID 15060174]
- SWM1 (located in nucleus) [direct assay: PMID 10022899]
- SWM1 (part of anaphase-promoting complex) [direct assay: PMID 12574115]